Complex inositol signaling pathways in mice
An essential role for an inositol polyphosphate multikinase, Ipk2, in mouse embryogenesis and second messenger production. Joshua P. Frederick, et al. Proc Natl Acad Sci U S A. 2005 Jun 14;102(24):8454-8459. PMC1150869, F1

Complex inositol signaling pathways in mice. Two proposed pathways for IP synthesis in mammals require the activation of phospholipase C (PLC) and conversion of phosphatidylinositol 4,5-bisphosphate, PI(4,5)P2, to I(1,4,5)P3. Pathway I has been shown to exist in Saccharomyces cerevisiae, Arabidopsis, Drosophila melanogaster, and Rattus norvegicus in which I(1,4,5)P3 is converted by Ipk2 (wide black arrows) in two steps to I(1,3,4,5,6)P5 by means of I(1,4,5,6)P4 or I(1,3,4,5)P4 intermediates. Ipk2 also participates in several other reactions as shown. The 2-kinase activity of Ipk1 (wide white arrows) converts IP5 to IP6 and is capable of generating branches of I(1,2,4,5,6)P5 or I(1,2,3,4,6)P5. An inositol pyrophosphate synthase (crosshatched arrow) is able to generate inositol pyrophosphate PP-IP4 or PP-IP5 species. Pathway II is initiated by an IP3 3-kinase (gray arrow) that generates I(1,3,4,5)P4 as its sole product, which is then converted to I(1,3,4)P3 by an IP 5-phosphatase (thin arrow) and I(1,3,4,6)P4 by means of a I(1,3,4)P3 5/6 kinase (stippled arrows). Ipk2 then acts as a 5-kinase to convert I(1,3,4,6)P4 to IP5, which is a substrate for Ipk1. In both pathways, Ipk2 and Ipk1 function in sequential steps.

Automatic matches of the figure's words to Homo sapiens gene names (unchecked): PLCB2, PLCB3, PLCZ1, PLCG1, PLCB1, PLCD3, PLCD4, PLCE1, PLCD1, MLIP, NISCH, SERPINA4, PLCG2, PLCB4
